Reaction: 5-Bromo-2-oxo-3-pentenoate = (2E,4Z)-5-Bromo-2-hydroxypenta-2,4-dienoic acid
Not balanced or not checked.

The same reaction in each source database:
- SABIO-RK: (2E,4Z)-5-Bromo-2-hydroxypenta-2,4-dienoic acid = 5-Bromo-2-oxo-3-pentenoate

Names: 2-hydroxymuconate tautomerase
EC numbers: 5.3.2.6 (2-hydroxymuconate tautomerase)
Source identifiers: SABIO-RK 14757
MetaNetX MNXR172584
